Ortholog: cardiotrophin 1
KEGG ortholog K05422
Symbol: CTF1, CT1

## Pathways
  Cytokine-cytokine receptor interaction (map04060)
  JAK-STAT signaling pathway (map04630)

## Functional classification
  KEGG Orthology (KO) > Brite Hierarchies > Protein families: signaling and cellular processes > Cytokines and neuropeptides
  Cytokines and neuropeptides > Cytokines > CSF and other factors

## Genes in model organisms
  Homo sapiens (human): CTF1
  Mus musculus (house mouse): Ctf1
  Rattus norvegicus (rat): Ctf1

## References
  White UA and Stephens JM. The gp130 receptor cytokine family: regulators of adipocyte development and function. Curr Pharm Des 17:340-6 (2011) doi:10.2174/138161211795164202
  Pennica D et al. Human cardiotrophin-1: protein and gene structure, biological and binding activities, and chromosomal localization. Cytokine 8:183-9 (1996) PMID:8833032
